CPD-520 (cpd29736) in ModelSEED biochemistry

Formed in:
- O2 + 2-Oxoglutarate + Taxifolin <=> CO2 + Succinate + CPD-520 (rxn30852)
Consumed in:
- S-Adenosyl-L-methionine + CPD-520 <=> S-Adenosyl-homocysteine + Isorhamnetin (rxn30948)
- UDP-glucose + CPD-520 <=> UDP + Quercetin 7-O-glucoside (rxn30950)
- UDP-L-rhamnose + CPD-520 <=> UDP + quercetin 3-O-rhamnoside (rxn30951)
- UDP-glucose + CPD-520 <=> UDP + glucosyl 3-quercetin (rxn31009)